# Sodium stibogluconate (INN)
KEGG drug D00582
Also called: Pentostam (TN)

Properties
* Formula: C12H20O17Sb2. 9H2O. 3Na
* Exact mass: 908.9421
* Mol weight: 910.90

Efficacy
* Antiprotozoal

Targets
* protein tyrosine phosphatase

Pathways of the targets
* Leishmaniasis (ko05140)

Classification
* Anatomical Therapeutic Chemical (ATC) classification > P ANTIPARASITIC PRODUCTS, INSECTICIDES AND REPELLENTS > P01 ANTIPROTOZOALS > P01C AGENTS AGAINST LEISHMANIASIS AND TRYPANOSOMIASIS > P01CB Antimony compounds > P01CB02 Sodium stibogluconate
* Antimicrobials > Antiparasitics > Agents against Leishmaniasis and Trypanosomiasis > Antimony compounds

Comment
* Antimony compound
* Treatment of leishmaniasis
* Same as: C07638
* ATC code: P01CB02

Cross-references
* CAS: 16037-91-5
* PubChem: 7847648
